Nitrogen Fixation in Methanococcus maripaludis
Subsystem of Richards2016 - Genome-scale metabolic reconstruction of Methanococcus maripaludis (iMR539) (BioModels BIOMD0000001099), a genome-scale metabolic model of Methanococcus maripaludis. It holds 1 reaction and 6 genes.

1. reduced ferredoxin:dinitrogen oxidoreductase (ATP-hydrolysing), EC 1.18.6.1
   16 H2O + 16 ATP + 4 Reducedferredoxin + N2 -> 6 H+ + 16 Phosphate + 16 ADP + 2 NH3 + 4 Oxidizedferredoxin + H2  (cytosol)
   Genes: MMP0853 and MMP0856 and MMP0857 and MMP0858 and MMP0859 and MMP0860

Genes: MMP0853, MMP0856, MMP0857, MMP0858, MMP0859, MMP0860